SCG2
Organism: Homo sapiens
Protein name: Secretogranin-2

Receptors in cell-cell communication lists:
GNRHR (Gonadotropin-releasing hormone receptor): listed by NicheNet v1; predicted